Organism: Homo sapiens

Receptors in cell-cell communication lists:
1. CEACAM1 (Cell adhesion molecule CEACAM1): listed by CellPhoneDB (via LIANA), Cellinker (via LIANA), ConnectomeDB2025, LIANA consensus, LRdb, NicheNet v2, connectomeDB2020; plasma membrane ligand; PMID 24743304
2. CEACAM6 (Cell adhesion molecule CEACAM6): listed by CellChatDB v2, CellPhoneDB v5, ConnectomeDB2025, NicheNet v2; CEACAM signalling; cell-cell contact; Adhesion by CEAM; adhesion-adhesion; PMID 11590190
3. BTN2A2 (Butyrophilin subfamily 2 member A2): listed by Cellinker (via LIANA), NicheNet v2
4. PTPRO (Receptor-type tyrosine-protein phosphatase O): listed by Cellinker (via LIANA), NicheNet v2
5. TECTB (Beta-tectorin): listed by Cellinker (via LIANA), NicheNet v2
6. CEACAM5 (Cell adhesion molecule CEACAM5): listed by NicheNet v2

Ligand: CEACAM8
Protein name: Cell adhesion molecule CEACAM8